A methods review on use of nonsense suppression to study 3′ end formation and other aspects of tRNA biogenesis
A methods review on use of nonsense suppression to study 3′ end formation and other aspects of tRNA biogenesis. Keshab Rijal, et al. Gene. ;556(1):35-50. PMC4272643, Figure 1

A) Schematic representation of tRNA gene architecture in S. pombe including variable length regions. The upstream TATA box (at approximate position −30 relative to transcription start site, TSS) promoter element is required for all known pol III transcribed genes in S. pombe. The intragenic A box and B box promoter elements are indicated as is the terminator element, oligo(T) represented by T1. Three adjacent circles between A and B boxes represent the anticodon. Variable loop and intron if present are indicated. B) A S. pombe tRNA gene with promoter elements bound by transcription factors, TFIIIB and TFIIIC is shown, based on studies of S. cerevisiae (, , ). TFIIIC (purple) is a six subunit complex that binds to A and B boxes and recruits Brf1 (cyan) and Bdp1 (light cyan) to the TATA box-bound TBP (gray). TFIIIB remains bound to DNA after initiation by pol III resulting in a high rate of transcription reinitiation (). The 17 subunit pol III (light orange) is shown with the three termination related subunits, the C53/37 dimer and C11, highlighted in dark orange and gray respectively (see text). The La protein (yellow) binds in a sequence-specific and length-dependent manner to the 3′ oligo(U) tract of the RNA product that results from transcription termination at the oligo(T) terminator, and is the first protein to associate with newly synthesized nascent pol III transcripts (see text). C) Schematized nascent suppressor pre-tRNAserUCA and its various processing steps; color coding reflect the RNA copies of the A and B box elements. A clover leaf structure of nascent pre-tRNA is shown with the 5′ leader, intron, 3′ trailer and other elements as indicated; dihydrouridine stem loop (DHU-loop), variable arm, and thymidine-pseudouridine cytidine-rich stem loop (TΨC-loop). Arrows indicate intron-exon boundaries. Mature tRNA position 25 is indicated at the base of the DHU-loop (see text) as well as mature tRNA positions 1 and 72. Various steps in the maturation process are indicated on either side of the horizontal dashed arrow. Pre-tRNA splicing occurs in the cytoplasm in yeast (, ) and assorted chemical modifications of various nucleotides occur at multiple points during tRNA maturation (reviewed in ). D) The S. pombe ade6-704 mRNA encoding the AIR carboxylase (see text) bears a premature UGA stop at codon position 215. In the absence of the opal suppressor tRNAserUCA, the ade6-704 mRNA undergoes incomplete translation and cells accumulate a purine biosynthetic pathway intermediate that forms red pigment when grown in limiting adenine media (left panel). In the presence of a functional suppressor tRNAserUCA, the stop codon is decoded and active Ade6 protein is made, the purine pathway intermediates are metabolized, and accumulation of red pigment is prevented, leading to white colonies (right panel).
